Pathway figure: Dietary Fatty Acid Regulation of the NLRP3 Inflammasome via the TLR4/NFKB Signaling Pathway Affects Chondrocyte Pyroptosis
Paper: Dietary Fatty Acid Regulation of the NLRP3 Inflammasome via the TLR4/NF-κB Signaling Pathway Affects Chondrocyte Pyroptosis. Xin Jin, et al. Oxid Med Cell Longev. 2022;2022:3711371. PMC9095358, F9
Possible Homo sapiens genes, matched automatically to the figure's text: MYD88, GSDMD, NLRP3

Caption: Schematic of the mechanism of FAs regulation of the NLRP3 inflammasome in chondrocytes.
